Complex: Respiratory chain complex I (gamma subunit), mitochondrial
Species: Homo sapiens
Database: CORUM
Description: Complex I couples the transfer of two electrons from NADH to ubiquinone to the translocation of four protons across the mitochondrial inner membrane.Complex I is an L-shaped molecule with one arm embedded in the mitochondrial inner membane and one arm protruding into the matrix, the peripheral arm.The assembly of complex I is a semi-sequential process in which different preassembled subcomplexes are joined to form the holoenzyme.
Synonyms: NADH:ubiquinone oxidoreductase (EC 1.6.5.3) gamma subunit
Functions: mitochondrial inner membrane; oxidative phosphorylation; aerobic respiration; respiratory electron transport chain; protein-containing complex assembly; proton transmembrane transport
Cell line: HEK 293 cells; 143B osteosarcoma cells
Purification: far western blotting; blue native page
Reference: PMID 15317750

Subunits (13):
- MT-ND2 (mitochondrially encoded NADH dehydrogenase 2): NADH-ubiquinone oxidoreductase chain 2
- NDUFA6 (NADH:ubiquinone oxidoreductase subunit A6): NADH dehydrogenase [ubiquinone] 1 alpha subcomplex subunit 6
- NDUFA10 (NADH:ubiquinone oxidoreductase subunit A10): NADH dehydrogenase [ubiquinone] 1 alpha subcomplex subunit 10, mitochondrial
- NDUFA9 (NADH:ubiquinone oxidoreductase subunit A9): NADH dehydrogenase [ubiquinone] 1 alpha subcomplex subunit 9, mitochondrial
- NDUFA3 (NADH:ubiquinone oxidoreductase subunit A3): NADH dehydrogenase [ubiquinone] 1 alpha subcomplex subunit 3
- NDUFS5 (NADH:ubiquinone oxidoreductase subunit S5): NADH dehydrogenase [ubiquinone] iron-sulfur protein 5
- NDUFC1 (NADH:ubiquinone oxidoreductase subunit C1): NADH dehydrogenase [ubiquinone] 1 subunit C1, mitochondrial
- MT-ND4L (mitochondrially encoded NADH 4L dehydrogenase): NADH-ubiquinone oxidoreductase chain 4L
- NDUFA8 (NADH:ubiquinone oxidoreductase subunit A8): NADH dehydrogenase [ubiquinone] 1 alpha subcomplex subunit 8
- NDUFA1 (NADH:ubiquinone oxidoreductase subunit A1): NADH dehydrogenase [ubiquinone] 1 alpha subcomplex subunit 1
- MT-ND3 (mitochondrially encoded NADH dehydrogenase 3): NADH-ubiquinone oxidoreductase chain 3
- MT-ND6 (mitochondrially encoded NADH dehydrogenase 6): NADH-ubiquinone oxidoreductase chain 6
- MT-ND1 (mitochondrially encoded NADH dehydrogenase 1): NADH-ubiquinone oxidoreductase chain 1
